Chlorocyclohexane and chlorobenzene degradation in Zea mays
Subsystem of Published model iRS1563, a genome-scale metabolic model of Zea mays. It holds 11 reactions and 9 genes.
The model file names no subsystems; reactions are grouped by the subsystem or pathway that their identifiers have in BiGG, VMH, KEGG or MetaCyc, so a group may be only a fragment of its pathway.

reaction | equation | compartment | EC | gene rule | PMID
R05243_c: 2,5-dichloro-2,5-cyclohexadiene-1,4-diol:NAD+ oxidoreductase | NAD+ + 2,5-Dichloro-2,5-cyclohexadiene-1,4-diol ⇌ NADH + H+ + 2,5-Dichlorohydroquinone | cytoplasm | - | LOC100274015 | -
R05246_c: rxn03560 | Oxygen + p-Benzenediol ⇌ H+ + cis,trans-4-Hydroxymuconic semialdehyde | cytoplasm | - | LOC103639316 | -
R05397_c: rxn03698 | NAD+ + 3,6-Dichloro-cis-1,2-dihydroxycyclohexa-3,5-diene ⇌ NADH + H+ + 3,6-Dichlorocatechol | cytoplasm | - | LOC103639316 | -
R05409_c: rxn03709 | Oxygen + 3,6-Dichlorocatechol ⇌ 2 H+ + 2,5-Dichloro-cis,cis-muconate | cytoplasm | - | LOC103639316 | -
R05483_c: rxn03779 | H+ + Hydrochloric acid + 1,2,4-Trichlorobenzene ⇌ 1,3,4,6-Tetrachloro-1,4-cyclohexadiene | cytoplasm | - | GRMZM2G334941 and LOC100280735 | -
R05511_c: rxn03801 | H2O + cis-2-Chloro-4-carboxymethylenebut-2-en-1,4-olide ⇌ H+ + 2-Chloromaleylacetate | cytoplasm | - | LOC103639316 | -
R06838_c: 4-carboxymethylenebut-2-en-4-olide lactonohydrolase | H2O + trans-4-Carboxymethylenebut-2-en-4-olide ⇌ H+ + 2-Maleylacetate | cytoplasm | - | LOC100274015 | -
R03891_c: Benzene-1,2,4-triol:oxygen 1,2-oxidoreductase (decyclizing) | Oxygen + Benzene-1,2,4-triol ⇌ 2 H+ + 2-Maleylacetate | cytoplasm | - | LOC100384368 | -
R06851_c: phenol,NADPH:oxygen oxidoreductase (2-hydroxylating) | NADPH + Oxygen + H+ + p-Benzenediol ⇌ H2O + NADP+ + Benzene-1,2,4-triol | cytoplasm | - | AC203966.5_FG005 or AC203966.5_FG005 or AC203966.5_FG005 | -
R06857_c: cis-1,2-dihydrobenzene-1,2-diol:NAD+ oxidoreductase | NAD+ + 3-Chloro-cis-1,2-dihydroxycyclohexa-3,5-diene ⇌ NADH + H+ + 3-Chlorocatechol | cytoplasm | - | LOC100281175 | -
R06839_c: catechol:oxygen 1,2-oxidoreductase | Oxygen + 3-Chlorocatechol ⇌ 2 H+ + 2-Chloro-cis,cis-muconate | cytoplasm | - | LOC100272738 and LOC542538 | -

Genes: LOC100384368, LOC100274015, LOC103639316, GRMZM2G334941, LOC100280735, LOC100272738, LOC542538, AC203966.5_FG005, LOC100281175